MNXR124043: TRANS-RXNAVI-26408.ce.brachyexp.CPD0-1159_CPD0-1159

Reaction: (3E,5Z)-tetradecadienoate (MNXM14487) [side 1] = (3E,5Z)-tetradecadienoate (MNXM14487) [side 2]
Mass and charge balanced. Transport between compartments.
Compounds:
- (3E,5Z)-tetradecadienoate (MNXM14487; chebi:71590), C14H23O2, charge -1, SMILES CCCCCCCC/C=C\C=C\CC(=O)[O-]

The same reaction in each source database:
- MetaCyc TRANS-RXN0-525: (3E,5Z)-tetradeca-3,5-dienoate [inside] => (3E,5Z)-tetradeca-3,5-dienoate [outside]
- ModelSEED rxn29361 (TRANS-RXNAVI-26408.ce.brachyexp.CPD0-1159_CPD0-1159): 3,5-tetradecadienoate [outside] = 3,5-tetradecadienoate [inside]
